iLF82_1304: Lysine Metabolism
Organism: Escherichia coli LF82
3 reactions and 3 genes.

1. Piperideine dehydrogenase, EC 1.5.1
   2 H2O + NAD+ + Piperideine → 5-Aminopentanoate + H+ + NADH  (cytosol)
   Genes: garR

2. Glutarate-semialdehyde:NAD+ oxidoreductase, EC 1.2.1.20
   H2O + NAD+ + 5-Oxopentanoate ⇌ Glutarate + 2 H+ + NADH  (cytosol)
   Genes: gabD

3. Glutaryl-CoA synthetase, EC 6.2.1.6
   ATP + CoA + Glutarate → ADP + Glutaryl-CoA mitochondria + Phosphate  (cytosol)
   Genes: sucD

Genes: sucD, garR, gabD